Candidate Homo sapiens genes, from OCR of the figure and alias matching: MT-CO2, ATM, ATR
Candidate Mus musculus genes, from OCR of the figure and alias matching: mt-Co2, oh, Atm, Atr

Caption: Generation of ROS as a result of incident radiation affecting the mitochondrion.Notes: ROS have been shown to form oxidative DNA adducts, such as 8-OHdG, which in turn can lead to base modifications and transversions, such as GC to TA. Any strand break would ensue the activation of a repair pathway via the repair kinases ATM or ATR.Abbreviations: ROS, reactive oxygen species; OHdG, 8-hydroxydeoxyguanosine.
Paper: Bystander signaling via oxidative metabolism. Humaira Aziz Sawal, et al. Onco Targets Ther. 2017;10:3925-3940. PMC5552148, F2
Pathway figure: Generation of ROS as a result of incident radiation affecting the mitochondrion.Notes: ROS have been shown to form oxidative DNA adducts, such as 8-OHdG, which in turn can lead to base modifications and transversions, such as GC to TA
